One lipid class (a kind of Globoside SO3-GalGb4Cer), from SwissLipids.
SMILES: [C@H]([C@@H](/C=C/CCCCCCCCCCCCC)O)(NC(=O)*)CO[C@@H]1O[C@@H]([C@@H](O[C@@H]2O[C@@H]([C@H](O[C@@H]3[C@@H]([C@@H](O[C@H]4[C@@H]([C@H]([C@@H](O)[C@H](O4)CO)O[C@@H]5O[C@@H]([C@H](O)[C@@H]([C@H]5O)OS(=O)(=O)[O-])CO)NC(C)=O)[C@H]([C@H](O3)CO)O)O)[C@@H]([C@H]2O)O)CO)[C@@H]([C@H]1O)O)CO

This is Globoside SO3-GalGb4Cer (d18:1(4E)).